Activation of Transient Receptor Potential A1 (TRPA1) Leading to Pulmonary Fibrosis
Adverse outcome pathway 655, AOP-Wiki. Short name: TRPA1 Activation Leading to Pulmonary Fibrosis

Abstract:
Abstract: Pulmonary fibrosis is a chronic, irreversible lung disease characterized by excessive extracellular matrix (ECM) deposition and structural destruction of the lungs, closely associated with environmental stressors. Traditional research has primarily focused on the role of classical pathways such as TGF-β/Smad in pulmonary fibrosis, yet the mechanism by which environmental stressors initiate fibrosis remains incompletely elucidated. Transient Receptor Potential Ankyrin 1 (TRPA1), a widely expressed ion channel in lung epithelial cells, fibroblasts, and immune cells, acts as a direct sensor of environmental stress. Its activation triggers downstream calcium signaling and inflammatory responses, but its initiating role in pulmonary fibrosis and association with classical pathways have not been systematically integrated into mechanistic frameworks. Existing OECD AOP Wiki networks also lack a dedicated pathway for TRPA1-mediated pulmonary fibrosis. Therefore, constructing an AOP for TRPA1 activation-induced pulmonary fibrosis is of great significance for revealing novel mechanisms of environmental stressor-induced fibrosis and filling gaps in the existing pulmonary fibrosis AOP network.

Events in order:
1. Molecular initiating event: TRPA1 activation, TRPA1 Receptor [molecular level]
2. Key event: Increase, Inflammation [cellular level]
3. Key event: Increase, Transforming growth factor-beta signaling [molecular level]
4. Key event: Epithelial Mesenchymal Transition [cellular level]
5. Key event: Increase, Extracellular matrix deposition [tissue level]
6. Adverse outcome: Pulmonary fibrosis [organ level]

Causal links:
- TRPA1 activation, TRPA1 Receptor leads to Increase, Inflammation (adjacent, evidence high, quantitative understanding high)
- Increase, Inflammation leads to Increase, Transforming growth factor-beta signaling (adjacent, evidence moderate, quantitative understanding moderate)
- Increase, Transforming growth factor-beta signaling leads to Epithelial Mesenchymal Transition (adjacent, evidence high, quantitative understanding high)
- Epithelial Mesenchymal Transition leads to Increase, Extracellular matrix deposition (adjacent, evidence high, quantitative understanding moderate)
- Increase, Extracellular matrix deposition leads to Pulmonary fibrosis (adjacent, evidence high, quantitative understanding high)

Background:
Background: Pulmonary fibrosis is a potentially fatal respiratory disease characterized by the accumulation of interstitial scar tissue, leading to the loss of alveolar function, destruction of normal lung architecture, and impaired respiratory function. Adverse Outcome Pathways (AOP) provide a framework for testing and evaluating pulmonary fibrosis. However, to enhance the applicability of AOPs in regulatory environments, further development of the pulmonary fibrosis AOP framework is necessary. This study develops an AOP for pulmonary fibrosis induced by TRPA1 activation, aimed at predicting all compounds highly related to this AOP. Additionally, this study identifies core Key Events (KEs) shared across different AOPs to facilitate further development of the AOP. Existing OECD AOP Wiki networks also lack a dedicated pathway for TRPA1-mediated pulmonary fibrosis. Therefore, constructing an AOP for TRPA1 activation-induced pulmonary fibrosis is of great significance for revealing novel mechanisms of environmental stressor-induced fibrosis and filling gaps in the existing pulmonary fibrosis AOP network.

Essentiality of the key events:
Type (Event ID) | Title | Description | Support for the essentiality of the KE
MIE (1215) | Activation of TRPA1 | The TRPA1 ion channel (also known as the wasabi receptor) is a detector of noxious chemical agents encountered in our environment or produced endogenously during tissue injury or drug metabolism. TRPA1 antagonists hold potential for treating neurogenic inflammatory conditions provoked or exacerbated by irritant exposure1. The TRPA1 channel was first successfully isolated in human lung fibroblasts, and it was found to have a relatively concentrated distribution in the lungs and respiratory tract. It is also involved in various acute and chronic inflammatory processes of lung diseases and may even play a core role in the progression and/or prevention of pulmonary fibrosis2. | Satyanarayana Achanta and Sven-Eric Jordt (2020)3reported TRPA1 play a crucial role in complex pulmonary pathophysiologic events including, increased intracellular calcium levels, signal transduction, recruitment of proinflammatory cells, neurogenic inflammatory pathways and fibrosis. There is no doubt that TRPA1 localized in the sensory network contribute to airway neurogenic inflammation, and emerging evidence underlines the role of nonneuronal TRPA1 in orchestrating inflammation and repair in the respiratory tract4.
KE1 (149) | Increase inflammation | Inflammatory cytokines refer to a variety of cytokines involved in the inflammatory response. Among the many inflammatory cytokines, TNF-α, IL-1β, IL-6, TGF-β, IL-8, IL-l0, etc5. TNF-α is the earliest and most important inflammatory mediator in the process of inflammatory response, which can activate neutrophils and lymphocytes, increase the permeability of vascular endothelial cells, regulate the metabolic activity of other tissues, and promote the synthesis and release of other cytokines6. IL-6 can induce B-cell differentiation and antibody production, and induce T-cell activation, proliferation and differentiation, and participate in the body's immune response, which is a promoter of inflammatory response7. | Dysregulated activation of NLRP3 within the pulmonary microenvironment exacerbates inflammation and may incite fibrogenic responses. Contemporary findings suggest that the pro-fibrotic consequences stemming from NLRP3 signaling primarily hinge on the action of interleukin-1β (IL-1β). IL-1β instigates IL-1 receptor signaling, potentiating the activity of transforming growth factor-beta (TGF-β)8. RNA sequencing showed that the tumor necrosis factor alpha (TNFα) signaling pathway and transforming growth factor beta (TGFβ) signaling pathway were consistently activated, potentially contributing to the development of inflammation and fibrosis9.
KE2 (1271) | Activation of TGF-β signaling | The transforming growth factor-β (TGF-β) is the prototype of the TGF-β family of growth and differentiation factors, which is encoded by 33 genes in mammals and comprises homo- and heterodimers. This review introduces the reader to the TGF-β family with its complexity of names and biological activities. It also introduces TGF-β as the best-studied factor among the TGF-β family proteins, with its diversity of roles in the control of cell proliferation and differentiation, wound healing and immune system, and its key roles in pathology, for example, skeletal diseases, fibrosis, and cancer10. | In the presence of persisting injurious pathways, or disrupted repair pathways, activated TGF-β can lead to enhanced epithelial apoptosis and epithelial-to-mesenchymal transition (EMT) as well as fibroblast, and fibrocyte, transformation into myofibroblasts which are resistant to apoptosis11. TGF-β is a central regulator involved in EMT and pulmonary fibrosis. E3 ubiquitin ligases regulate TGF-β-Smad pathway-mediated EMT via the ubiquitin-proteasome pathway12.
KE3 (1457) | Epithelial mesenchymal transition | The transdifferentiation of epithelial cells into motile mesenchymal cells, a process known as epithelial-mesenchymal transition (EMT), is integral in development, wound healing and stem cell behaviour, and contributes pathologically to fibrosis and cancer progression. This switch in cell differentiation and behaviour is mediated by key transcription factors, including SNAIL, zinc-finger E-box-binding (ZEB) and basic helix-loop-helix transcription factors, the functions of which are finely regulated at the transcriptional, translational and post-translational levels. The reprogramming of gene expression during EMT, as well as non-transcriptional changes, are initiated and controlled by signalling pathways that respond to extracellular cues. Among these, transforming growth factor-β (TGFβ) family signalling has a predominant role; however, the convergence of signalling pathways is essential for EMT13. | Using both in vitro and in vivo models, we demonstrated a notable upregulation of epithelial IL5RA during the progression of pulmonary fibrosis. This upregulated IL5RA expression subsequently promotes epithelial-mesenchymal transition (EMT), leading to the generation of mesenchymal phenotype with augmented capability for ECM production14. Epithelial cells can undergo a process called epithelial-mesenchymal transition, in which they acquire a more mesenchymal-like phenotype and contribute directly to fibroblast activation and ECM deposition15.
KE4 (1501) | Increased extracellular matrix deposition | Extracellular matrix (ECM) is a non-cellular three-dimensional macromolecular network composed of collagens, proteoglycans/glycosaminoglycans, elastin, fibronectin, laminins, and several other glycoproteins. Matrix components bind each other as well as cell adhesion receptors forming a complex network into which cells reside in all tissues and organs. Cell surface receptors transduce signals into cells from ECM, which regulate diverse cellular functions, such as survival, growth, migration, and differentiation, and are vital for maintaining normal homeostasis. ECM is a highly dynamic structural network that continuously undergoes remodeling mediated by several matrix-degrading enzymes during normal and pathological conditions. Deregulation of ECM composition and structure is associated with the development and progression of several pathologic conditions16. | Pulmonary fibrosis (PF) is characterized by an increase in collagen synthesis and deposition of extracellular matrix. Several factors, including transforming growth factor-β1 (TGF-β1), mothers against decapentaplegic homolog family proteins (Smad), and alpha-smooth muscle actin (α-SMA) trigger extracellular matrix (ECM) accumulation, fibroblast to myofibroblasts conversion, and epithelial-to-mesenchymal-transition (EMT) leading to PF 17. We demonstrated that the exposure of PM2.5 could enhance the ERS induced-autophagy-mediated Cav-1 degradation, thus activating the TGF-β1/Smad3 axis to promote pneumonocytes apoptosis and overproduction of extracellular matrix (ECM), finally aggravating PF18.
AO (1458) | Pulmonary fibrosis | Pulmonary fibrosis is a chronic progressive lung disease that steadily leads to lung architecture disruption and respiratory failure. The development of pulmonary fibrosis is mostly the result of previous acute lung inflammation, caused by a wide variety of etiological factors, not resolved over time and causing the deposition of fibrotic tissue in the lungs19. |

Weight of evidence:
Upstream event | Relationship type | Downstream events | Evidence from the literature
Activation of TRPA1 | adjacent | Increase inflammation | TRPA1 is expressed in a large subset of sensory nerves, where it integrates numerous noxious stimuli. In non-neuronal cells, TRPA1 also acts as nociceptive sensors and potentiate the inflammatory process20.
| non-adjacent | Activation of TGF-β signaling | The lack of TRPA1 in cultured ocular fibroblasts attenuated expression of TGF-β1, interleukin-6, and α-smooth muscle actin, a myofibroblast the marker, but suppressed the activation of Smad3, p38 MAPK, ERK, and JNK.The responsible mechanism may include the inhibition of TGF-β1-signaling cascades in fibroblasts by attenuated TRPA1 signaling21.
| non-adjacent | Epithelial mesenchymal transition | Transient depotentiation of TRPA1 by siRNA is sufficient to attenuate the downstream signalling pathway of FGFR2c and consequently affect EMT22.
| non-adjacent | Increased extracellular matrix deposition | The activation of transient receptor potential ankyrin 1 (TRPA1) was claimed to be a risk factor in osteoarthritis by causing inflammation and extracellular matrix degradation23.
| non-adjacent | Pulmonary fibrosis | Targeting TRPA1 channels presents promising therapeutic potential in managing pulmonary fibrosis by reducing pro-fibrotic marker expression, inhibiting M2 macrophage polarization, and diminishing collagen deposition24.
Increase inflammation | adjacent | Activation of TGF-β signaling | Dysregulated activation of NLRP3 within the pulmonary microenvironment exacerbates inflammation and may incite fibrogenic responses. Contemporary findings suggest that the pro-fibrotic consequences stemming from NLRP3 signaling primarily hinge on the action of interleukin-1β (IL-1β). IL-1β instigates IL-1 receptor signaling, potentiating the activity of transforming growth factor-beta (TGF-β)8.
| non-adjacent | Epithelial mesenchymal transition | EMT also plays a key role in wound healing processes, which are mediated by inflammatory cells and fibroblasts. Wound healing follows four distinct and successive phases characterized by haemostasis, inflammation, cell proliferation and finally tissue remodeling25.
| non-adjacent | Increased extracellular matrix deposition | The effect of pro- and inflammatory factors on ECM degrading enzymes, such as metalloproteases, and in a more detailed manner on hyaluronan metabolism and the signaling pathways triggered by the binding of hyaluronan with its receptors26.
| non-adjacent | Pulmonary fibrosis | Idiopathic pulmonary fibrosis (IPF) is featured with inflammation and extensive lung remodeling caused by overloaded deposition of extracellular matrix. Scutellarin suppressed BLM-induced inflammation via NF-κB/NLRP3 pathway both in vivo and in vitro. Scutellarin suppressed inflammation and EMT in BLM-induced pulmonary fibrosis through NF-κB/NLRP3 signaling27.
Activation of TGF-β signaling | adjacent | Epithelial mesenchymal transition | it was demonstrated that transforming growth factor (TGF)-beta induces EMT in alveolar epithelial cells (AEC) in vitro and in vivo, and epithelial and mesenchymal markers have been colocalized to hyperplastic type II (AT2) cells in lung tissue from patients with idiopathic pulmonary fibrosis (IPF), suggesting that AEC may exhibit extreme plasticity and serve as a source of fibroblasts and/or myofibroblasts in lung fibrosis28.
| non-adjacent | Increased extracellular matrix deposition | Overexpressed TGF-β causes epithelial-mesenchymal transition (EMT), extracellular matrix (ECM) deposition, cancer-associated fibroblast (CAF) formation, which leads to fibrotic disease, and cancer29.
| non-adjacent | Pulmonary fibrosis | PFD alleviated pulmonary fibrosis in vitro and in vivo through regulating Wnt/GSK-3β/β-catenin and TGF-β1/Smad2/3 signaling pathways, which might further improve the action mechanism of anti-fibrosis effect of PFD30.
Epithelial mesenchymal transition | adjacent | Increased extracellular matrix deposition | In vivo studies revealed that SiNPs-induced pulmonary fibrosis mainly manifested as EMT trans-differentiation in airway epithelial cells, which subsequently led to excessive deposition of extracellular matrix (ECM)31.
| non-adjacent | Pulmonary fibrosis | Epithelial mesenchymal transition (EMT) is a key progression that promotes pulmonary fibrosis (PF). Numb deficiency by siRNA relieved the protection of activating Nrf2 against EMT. Activating Nrf2 antioxidant pathway suppresses EMT during PF via inhibiting the abnormal expression of Numb32.
Increased extracellular matrix deposition | adjacent | Pulmonary fibrosis | It progresses with the recruitment of fibroblasts and myofibroblasts that contribute to the accumulation of extracellular matrix (ECM) proteins, leading to the loss of compliance and alveolar integrity, compromising the gas exchange capacity of the lung33.

Known modulating factors:
Modulating Factor (MF) | Influence or Outcome | KER(s) involved
| |

References:
References
1 Paulsen, C. E., Armache, J. P., Gao, Y., Cheng, Y. & Julius, D. Structure of the TRPA1 ion channel suggests regulatory mechanisms. Nature 520, 511-517, doi:10.1038/nature14367 (2015).
2 Li, C. et al. TRPA1: A promising target for pulmonary fibrosis? Eur J Pharmacol 959, 176088, doi:10.1016/j.ejphar.2023.176088 (2023).
3 Achanta, S. & Jordt, S. E. Transient receptor potential channels in pulmonary chemical injuries and as countermeasure targets. Ann N Y Acad Sci 1480, 73-103, doi:10.1111/nyas.14472 (2020).
4 De Logu, F., Patacchini, R., Fontana, G. & Geppetti, P. TRP functions in the broncho-pulmonary system. Semin Immunopathol 38, 321-329, doi:10.1007/s00281-016-0557-1 (2016).
5 Stepp, M. A. & Menko, A. S. Immune responses to injury and their links to eye disease. Transl Res 236, 52-71, doi:10.1016/j.trsl.2021.05.005 (2021).
6 Jang, D. I. et al. The Role of Tumor Necrosis Factor Alpha (TNF-α) in Autoimmune Disease and Current TNF-α Inhibitors in Therapeutics. Int J Mol Sci 22, doi:10.3390/ijms22052719 (2021).
7 Uciechowski, P. & Dempke, W. C. M. Interleukin-6: A Masterplayer in the Cytokine Network. Oncology 98, 131-137, doi:10.1159/000505099 (2020).
8 Gairola, S., Sinha, A. & Kaundal, R. K. Linking NLRP3 inflammasome and pulmonary fibrosis: mechanistic insights and promising therapeutic avenues. Inflammopharmacology 32, 287-305, doi:10.1007/s10787-023-01389-5 (2024).
9 Hamidi, S. H., Kadamboor Veethil, S. & Hamidi, S. H. Role of pirfenidone in TGF-β pathways and other inflammatory pathways in acute respiratory syndrome coronavirus 2 (SARS-Cov-2) infection: a theoretical perspective. Pharmacol Rep 73, 712-727, doi:10.1007/s43440-021-00255-x (2021).
10 Morikawa, M., Derynck, R. & Miyazono, K. TGF-β and the TGF-β Family: Context-Dependent Roles in Cell and Tissue Physiology. Cold Spring Harb Perspect Biol 8, doi:10.1101/cshperspect.a021873 (2016).
11 Coward, W. R., Saini, G. & Jenkins, G. The pathogenesis of idiopathic pulmonary fibrosis. Ther Adv Respir Dis 4, 367-388, doi:10.1177/1753465810379801 (2010).
12 Inui, N., Sakai, S. & Kitagawa, M. Molecular Pathogenesis of Pulmonary Fibrosis, with Focus on Pathways Related to TGF-β and the Ubiquitin-Proteasome Pathway. Int J Mol Sci 22, doi:10.3390/ijms22116107 (2021).
13 Lamouille, S., Xu, J. & Derynck, R. Molecular mechanisms of epithelial-mesenchymal transition. Nat Rev Mol Cell Biol 15, 178-196, doi:10.1038/nrm3758 (2014).
14 Chen, S., Zhao, T., Xie, S. & Wan, X. Epithelial IL5RA promotes epithelial-mesenchymal transition in pulmonary fibrosis via Jak2/STAT3 cascade. Pulm Pharmacol Ther 84, 102286, doi:10.1016/j.pupt.2024.102286 (2024).
15 Macias-Ceja, D. C., Mendoza-Ballesteros, M. T., Ortega-Albiach, M., Barrachina, M. D. & Ortiz-Masià, D. Role of the epithelial barrier in intestinal fibrosis associated with inflammatory bowel disease: relevance of the epithelial-to mesenchymal transition. Front Cell Dev Biol 11, 1258843, doi:10.3389/fcell.2023.1258843 (2023).
16 Theocharis, A. D., Skandalis, S. S., Gialeli, C. & Karamanos, N. K. Extracellular matrix structure. Adv Drug Deliv Rev 97, 4-27, doi:10.1016/j.addr.2015.11.001 (2016).
17 Cruz, L. C. et al. Identification of tyrosine brominated extracellular matrix proteins in normal and fibrotic lung tissues. Redox Biol 71, 103102, doi:10.1016/j.redox.2024.103102 (2024).
18 Rajesh, R., Atallah, R. & Bärnthaler, T. Dysregulation of metabolic pathways in pulmonary fibrosis. Pharmacol Ther 246, 108436, doi:10.1016/j.pharmthera.2023.108436 (2023).
19 Savin, I. A., Zenkova, M. A. & Sen'kova, A. V. Pulmonary Fibrosis as a Result of Acute Lung Inflammation: Molecular Mechanisms, Relevant In Vivo Models, Prognostic and Therapeutic Approaches. Int J Mol Sci 23, doi:10.3390/ijms232314959 (2022).
20 Gouin, O. et al. TRPV1 and TRPA1 in cutaneous neurogenic and chronic inflammation: pro-inflammatory response induced by their activation and their sensitization. Protein Cell 8, 644-661, doi:10.1007/s13238-017-0395-5 (2017).
21 Okada, Y. et al. TRPA1 is required for TGF-β signaling and its loss blocks inflammatory fibrosis in mouse corneal stroma. Lab Invest 94, 1030-1041, doi:10.1038/labinvest.2014.85 (2014).
22 Mancini, V. et al. TRPA1 Contributes to FGFR2c Signaling and to Its Oncogenic Outcomes in Pancreatic Ductal Adenocarcinoma-Derived Cell Lines. Cancers (Basel) 16, doi:10.3390/cancers16030609 (2024).
23 Che, H. et al. The effect of allyl isothiocyanate on chondrocyte phenotype is matrix stiffness-dependent: Possible involvement of TRPA1 activation. Front Mol Biosci 10, 1112653, doi:10.3389/fmolb.2023.1112653 (2023).
24 Yang, Y. et al. Role of transient receptor potential ankyrin 1 in idiopathic pulmonary fibrosis: modulation of M2 macrophage polarization. Cell Mol Life Sci 81, 187, doi:10.1007/s00018-024-05219-x (2024).
25 Marconi, G. D. et al. Epithelial-Mesenchymal Transition (EMT): The Type-2 EMT in Wound Healing, Tissue Regeneration and Organ Fibrosis. Cells 10, doi:10.3390/cells10071587 (2021).
26 Marozzi, M. et al. Inflammation, Extracellular Matrix Remodeling, and Proteostasis in Tumor Microenvironment. Int J Mol Sci 22, doi:10.3390/ijms22158102 (2021).
27 Peng, L. et al. Scutellarin ameliorates pulmonary fibrosis through inhibiting NF-κB/NLRP3-mediated epithelial-mesenchymal transition and inflammation. Cell Death Dis 11, 978, doi:10.1038/s41419-020-03178-2 (2020).
28 Xiong, R. et al. Histone deacetylase 3 deletion in alveolar type 2 epithelial cells prevents bleomycin-induced pulmonary fibrosis. Clin Epigenetics 15, 182, doi:10.1186/s13148-023-01588-5 (2023).
29 Peng, D., Fu, M., Wang, M., Wei, Y. & Wei, X. Targeting TGF-β signal transduction for fibrosis and cancer therapy. Mol Cancer 21, 104, doi:10.1186/s12943-022-01569-x (2022).
30 Lv, Q. et al. Pirfenidone alleviates pulmonary fibrosis in vitro and in vivo through regulating Wnt/GSK-3β/β-catenin and TGF-β1/Smad2/3 signaling pathways. Mol Med 26, 49, doi:10.1186/s10020-020-00173-3 (2020).
31 Zhou, S. et al. C5a/C5aR1 axis as a key driver promotes epithelial-to-mesenchymal transition in airway epithelial cells in silica nanoparticles-induced pulmonary fibrosis. Int Immunopharmacol 125, 111112, doi:10.1016/j.intimp.2023.111112 (2023).
32 Zhang, Z. et al. Nrf2 antioxidant pathway suppresses Numb-mediated epithelial-mesenchymal transition during pulmonary fibrosis. Cell Death Dis 9, 83, doi:10.1038/s41419-017-0198-x (2018).
33 Zhang, J., Zhang, Y., Chen, Q., Qi, Y. & Zhang, X. The XPO1 inhibitor selinexor ameliorates bleomycin-induced pulmonary fibrosis in mice via GBP5/NLRP3 inflammasome signaling. Int Immunopharmacol 130, 111734, doi:10.1016/j.intimp.2024.111734 (2024).